Organism: Yersinia pestis bv. Antiqua (strain Antiqua)

Sub-pathway: 1,4-dihydroxy-2-naphthoate from chorismate
Step 2 of 7: 2-succinyl-5-enolpyruvyl-6-hydroxy-3-cyclohexene-1-carboxylate synthase, gene menD (YPA_2019), UniProt Q1C6D7, EC 2.2.1.9
  isochorismate + 2-oxoglutarate + H(+) = 5-enolpyruvoyl-6-hydroxy-2-succinyl-cyclohex-3-ene-1-carboxylate + CO2 [RHEA:25593]
  Cofactors: Mg(2+), Mn(2+), thiamine diphosphate
  Function: Catalyzes the thiamine diphosphate-dependent decarboxylation of 2-oxoglutarate and the subsequent addition of the resulting succinic semialdehyde-thiamine pyrophosphate anion to isochorismate to yield 2-succinyl-5-enolpyruvyl-6-hydroxy-3-cyclohexene-1-carboxylate (SEPHCHC).
  Evidence for the pathway: by sequence model
Step 3 of 7: 2-succinyl-6-hydroxy-2,4-cyclohexadiene-1-carboxylate synthase, gene menH (YPA_2018), UniProt Q1C6D8, EC 4.2.99.20
  5-enolpyruvoyl-6-hydroxy-2-succinyl-cyclohex-3-ene-1-carboxylate = (1R,6R)-6-hydroxy-2-succinyl-cyclohexa-2,4-diene-1-carboxylate + pyruvate [RHEA:25597]
  Function: Catalyzes a proton abstraction reaction that results in 2,5-elimination of pyruvate from 2-succinyl-5-enolpyruvyl-6-hydroxy-3-cyclohexene-1-carboxylate (SEPHCHC) and the formation of 2-succinyl-6-hydroxy-2,4-cyclohexadiene-1-carboxylate (SHCHC).
  Evidence for the pathway: by sequence model
Step 4 of 7: o-succinylbenzoate synthase, gene menC (YPA_2016), UniProt Q1C6E0, EC 4.2.1.113
  (1R,6R)-6-hydroxy-2-succinyl-cyclohexa-2,4-diene-1-carboxylate = 2-succinylbenzoate + H2O [RHEA:10196]
  Cofactors: a divalent metal cation
  Evidence for the pathway: by sequence model

Pathway: 1,4-dihydroxy-2-naphthoate biosynthesis (quinol/quinone metabolism) in Yersinia pestis bv. Antiqua (strain Antiqua).
